hypothetical protein (PA1197)

Organism: Pseudomonas aeruginosa PAO1
Location: Cytoplasmic
Specific function: NAD+ binding